One lipid class (a kind of Beta-D-galactosylceramide), from SwissLipids.
SMILES: CCCCCCCCCCCCCCC[C@@H](O)[C@H](CO[C@@H]1O[C@H](CO)[C@H](O)[C@H](O)[C@H]1O)NC([*])=O

Together, these records describe Galactosyl ceramide (d18:0).